MNXR187900: fusicocca-2,10(14)-diene-8beta-ol 16-hydroxylase

Reaction: fusicocca-2,10(14)-diene-8beta,16-diol + Flavin + H2O = fusicocca-2,10(14)-diene-8beta-ol + Reduced flavin + O2
Not balanced or not checked.
Compounds:
- fusicocca-2,10(14)-diene-8beta,16-diol (MNXM147108; metacycM:CPD-16827), C20H32O2, charge 0, SMILES CC(C)C1=C2CC(O)[C@H](C)[C@@H]3CCC(CO)=C3C[C@@]2(C)CC1
- Flavin (MNXM729101; seedM:cpd11630), C12H9N4O2*, charge 0, SMILES [*]N1C2=CC(C)=C(C)C=C2N=C2C(=O)NC(=O)N=C21
- H2O (WATER; mnx:WATER), H2O, charge 0, SMILES [H]O[H]
- fusicocca-2,10(14)-diene-8beta-ol (MNXM148248; metacycM:CPD-16826), C20H32O, charge 0, SMILES CC1=C2C[C@@]3(C)CCC(C(C)C)=C3CC(O)[C@H](C)[C@@H]2CC1
- Reduced flavin (MNXM728242; seedM:cpd21035), C12H11N4O2*, charge 0, SMILES [*]N1C2=CC(C)=C(C)C=C2NC2C(=O)NC(=O)N=C21
- O2 (MNXM735438; chebi:15379), O2, charge 0, SMILES O=O

The same reaction in each source database:
- ModelSEED rxn48277 (fusicocca-2,10(14)-diene-8beta-ol 16-hydroxylase): O2 + Reduced flavin + fusicocca-2,10(14)-diene-8beta-ol = H2O + H+ + Flavin + fusicocca-2,10(14)-diene-8beta,16-diol
